A drug

## Properties
- Formula: C28H39FO6
- Exact mass: 490.2731
- Mol weight: 490.60

## Efficacy
- Anti-inflammatory, Glucocorticoid receptor agonist

## Targets
- NR3C1 (GR)

## Pathways of the targets
- Neuroactive ligand-receptor interaction (hsa04080)

## Metabolism
- Enzyme: CYP3A4

## Interactions
- CYP induction: CYP3A4

## Class
- Anti-inflammatory
- DG01955  Corticosteroid
- DG02068  Glucocorticoid
- Metabolizing enzyme substrate
- DG01633  CYP3A/CYP3A4 substrate
- DG02913  CYP3A4 substrate
- Metabolizing enzyme inducer
- DG02853  CYP3A/CYP3A4 inducer
- DG01635  CYP3A4 inducer

Name of this drug: Dexamethasone 21-tebutate
KEGG drug D07799
Also called: Dexamethasone tertiary butyl acetate; Dexamedium [veterinary] (TN)

## Classification
- Anatomical Therapeutic Chemical (ATC) classification > A ALIMENTARY TRACT AND METABOLISM > A01 STOMATOLOGICAL PREPARATIONS > A01A STOMATOLOGICAL PREPARATIONS > A01AC Corticosteroids for local oral treatment > A01AC02 Dexamethasone
- Anatomical Therapeutic Chemical (ATC) classification > C CARDIOVASCULAR SYSTEM > C05 VASOPROTECTIVES > C05A AGENTS FOR TREATMENT OF HEMORRHOIDS AND ANAL FISSURES FOR TOPICAL USE > C05AA Corticosteroids > C05AA09 Dexamethasone
- Anatomical Therapeutic Chemical (ATC) classification > D DERMATOLOGICALS > D07 CORTICOSTEROIDS, DERMATOLOGICAL PREPARATIONS > D07A CORTICOSTEROIDS, PLAIN > D07AB Corticosteroids, moderately potent (group II) > D07AB19 Dexamethasone
- Anatomical Therapeutic Chemical (ATC) classification > D DERMATOLOGICALS > D07 CORTICOSTEROIDS, DERMATOLOGICAL PREPARATIONS > D07X CORTICOSTEROIDS, OTHER COMBINATIONS > D07XB Corticosteroids, moderately potent, other combinations > D07XB05 Dexamethasone
- Anatomical Therapeutic Chemical (ATC) classification > D DERMATOLOGICALS > D10 ANTI-ACNE PREPARATIONS > D10A ANTI-ACNE PREPARATIONS FOR TOPICAL USE > D10AA Corticosteroids, combinations for treatment of acne > D10AA03 Dexamethasone
- Anatomical Therapeutic Chemical (ATC) classification > H SYSTEMIC HORMONAL PREPARATIONS, EXCL. SEX HORMONES AND INSULINS > H02 CORTICOSTEROIDS FOR SYSTEMIC USE > H02A CORTICOSTEROIDS FOR SYSTEMIC USE, PLAIN > H02AB Glucocorticoids > H02AB02 Dexamethasone
- Anatomical Therapeutic Chemical (ATC) classification > R RESPIRATORY SYSTEM > R01 NASAL PREPARATIONS > R01A DECONGESTANTS AND OTHER NASAL PREPARATIONS FOR TOPICAL USE > R01AD Corticosteroids > R01AD03 Dexamethasone
- Anatomical Therapeutic Chemical (ATC) classification > S SENSORY ORGANS > S01 OPHTHALMOLOGICALS > S01B ANTIINFLAMMATORY AGENTS > S01BA Corticosteroids, plain > S01BA01 Dexamethasone
- Anatomical Therapeutic Chemical (ATC) classification > S SENSORY ORGANS > S01 OPHTHALMOLOGICALS > S01C ANTIINFLAMMATORY AGENTS AND ANTIINFECTIVES IN COMBINATION > S01CB Corticosteroids/antiinfectives/mydriatics in combination > S01CB01 Dexamethasone
- Anatomical Therapeutic Chemical (ATC) classification > S SENSORY ORGANS > S02 OTOLOGICALS > S02B CORTICOSTEROIDS > S02BA Corticosteroids > S02BA06 Dexamethasone
- Anatomical Therapeutic Chemical (ATC) classification > S SENSORY ORGANS > S03 OPHTHALMOLOGICAL AND OTOLOGICAL PREPARATIONS > S03B CORTICOSTEROIDS > S03BA Corticosteroids > S03BA01 Dexamethasone
- Drug groups > Anti-inflammatory > DG01955  Corticosteroid > DG02068  Glucocorticoid > DG00011  Dexamethasone
- Drug groups > Metabolizing enzyme substrate > DG01633  CYP3A/CYP3A4 substrate > DG02913  CYP3A4 substrate > DG00011  Dexamethasone
- Drug groups > Metabolizing enzyme inducer > DG02853  CYP3A/CYP3A4 inducer > DG01635  CYP3A4 inducer > DG00011  Dexamethasone
- Target-based classification of drugs > Nuclear receptors > Estrogen like receptors > 3-Ketosteroid receptor > NR3C1 (GR)
- Drug metabolizing enzymes and transporters [br08309.html] > Drug metabolizing enzymes

## Comment
- ATC code: A01AC02 C05AA09 D07AB19 D07XB05 D10AA03 H02AB02 R01AD03 S01BA01 S01CB01 S02BA06 S03BA01
- Chemical structure group: DG00011
- Product (DG00011): D00292<JP/US> D00975<JP/US> D01510<JP> D01615<JP> D01632<JP> D01948<JP> D07073<JP>

## Cross-references
- CAS: 24668-75-5
- PubChem: 96024496
- ChEBI: 177775
- LigandBox: D07799
- NIKKAJI: J286.367G
